Organism: Chlorobium luteolum (strain DSM 273 / BCRC 81028 / 2530) (Pelodictyon luteolum)

Sub-pathway: dimethylallyl diphosphate from (2E)-4-hydroxy-3-methylbutenyl diphosphate
Step 1 of 1: 4-hydroxy-3-methylbut-2-enyl diphosphate reductase, gene ispH (Plut_1736), UniProt Q3B241, EC 1.17.7.4
  isopentenyl diphosphate + 2 oxidized [2Fe-2S]-[ferredoxin] + H2O = (2E)-4-hydroxy-3-methylbut-2-enyl diphosphate + 2 reduced [2Fe-2S]-[ferredoxin] + 2 H(+) [RHEA:24488]
  dimethylallyl diphosphate + 2 oxidized [2Fe-2S]-[ferredoxin] + H2O = (2E)-4-hydroxy-3-methylbut-2-enyl diphosphate + 2 reduced [2Fe-2S]-[ferredoxin] + 2 H(+) [RHEA:24825]
  Cofactors: [4Fe-4S] cluster
  Evidence for the pathway: by sequence model

Pathway: dimethylallyl diphosphate biosynthesis (isoprenoid biosynthesis) in Chlorobium luteolum (strain DSM 273 / BCRC 81028 / 2530) (Pelodictyon luteolum).
